Cx59
Class: ion channel
Family: Connexins and Pannexins
Genes: human GJA9

Ligands:
- Endogenous: Ca2+ (inhibitor, non-selective; human; blocked by raising external Ca2+)
- Approved drug: flufenamic acid (inhibitor, non-selective; human)
- carbenoxolone (inhibitor, non-selective; human)
- octanol (inhibitor, non-selective; human)